GUCY1B1 (guanylate cyclase 1, soluble, beta 3)
Signalling relations curated in SPIKE. Organism: Homo sapiens.

Member of: SGC beta (family); SGC(A2-B3) (complex); SGC(A3-B3) (complex)